(9S,11,15S)-trihydroxy-(5Z,13E,17Z)-thromboxatrienoate(in) + ATP + H2O = (9S,11,15S)-trihydroxy-(5Z,13E,17Z)-thromboxatrienoate(out) + ADP + phosphate + H(+)
Rhea reaction RHEA:87947

Left side:
- (9S,11,15S)-trihydroxy-(5Z,13E,17Z)-thromboxatrienoate [thromboxane B3(1-)] (inside): CHEBI:747290; formula C20H31O6, charge -1
- ATP [ATP(4−)]: CHEBI:30616; formula C10H12N5O13P3, charge -4; SMILES Nc1ncnc2c1ncn2[C@@H]1O[C@H](COP(=O)([O-])OP(=O)([O-])OP(=O)([O-])[O-])[C@@H](O)[C@H]1O
- H2O [water]: CHEBI:15377; formula H2O, charge 0; SMILES O
Right side:
- (9S,11,15S)-trihydroxy-(5Z,13E,17Z)-thromboxatrienoate [thromboxane B3(1-)] (outside): CHEBI:747290; formula C20H31O6, charge -1
- ADP [ADP(3−)]: CHEBI:456216; formula C10H12N5O10P2, charge -3; SMILES Nc1ncnc2c1ncn2[C@@H]1O[C@H](COP(=O)([O-])OP(=O)([O-])[O-])[C@@H](O)[C@H]1O
- phosphate [hydrogenphosphate]: CHEBI:43474; formula HO4P, charge -2; SMILES O=P([O-])([O-])O
- H(+) [hydron]: CHEBI:15378; formula H, charge 1; SMILES [H+]
Status: approved, transport across a membrane, chemically balanced.

Literature: PMID:25275481
